Vil1 (MGI:MGI:98930)
GO-CAM causal activity model. Organism: Mus musculus.

Annotated activities:
- Vil1 has protein binding; input Ptprs [physical interaction: PMID 24385580]
Other statements:
- Vil1 (located in brush border) [author statement supported by traceable reference: PMID 10459016]
- Vil1 (located in brush border) [direct assay: PMID 33129760]
- Vil1 (located in microvillus (part of brush cell of tracheobronchial tree)) [direct assay: PMID 21606356]